ethylene receptor
KEGG ortholog K14509
Symbol: ETR, ERS
EC: 2.7.13.-

Pathways:
* MAPK signaling pathway - plant (map04016)
* Plant hormone signal transduction (map04075)

Genes in model organisms:
* Arabidopsis thaliana (thale cress): ERS2, ETR1, ERS1, EIN4, ETR2
* Oryza sativa japonica (Japanese rice): ETR3, ERS1, ETR2, ERS2, ETR4

References:
* Sakai H et al. ETR2 is an ETR1-like gene involved in ethylene signaling in Arabidopsis. Proc Natl Acad Sci U S A 95:5812-7 (1998) PMID:9576967
* Hua J et al. EIN4 and ERS2 are members of the putative ethylene receptor gene family in Arabidopsis. Plant Cell 10:1321-32 (1998) PMID:9707532
